MNXR101958: Ni2+ exchange

Reaction: Ni(2+) [side 1] = Ni(2+) [side 2]
Mass and charge balanced. Transport between compartments.
Compounds:
- Ni(2+) (MNXM731950; chebi:49786), Ni, charge 2, SMILES [Ni+2]

The same reaction in each source database:
- BiGG EX_ni2_e (Ni2+ exchange): Nickel [model boundary] = Nickel [extracellular]
- BiGG NI2tex (Nickel transport via diffusion (extracellular to periplasm)): Nickel [periplasm] = Nickel [extracellular]
- BiGG NI2tpp (Nickel (+2) transport in via permease (no H+)): Nickel [cytosol] = Nickel [periplasm]
- BiGG NIt5 (Nickel transport in/out via permease(noH+)): Nickel [extracellular] = Nickel [cytosol]
- MetaCyc TRANS-RXN-141B: Ni2+ [outside] => Ni2+ [inside]
- MetaCyc TRANS-RXN0-584 (Ni2+ export): Ni2+ [inside] => Ni2+ [outside]
- Rhea 29831: Ni(2+)(in) = Ni(2+)(out)
- ModelSEED rxn08991 (nickel transport via diffusion (extracellular to periplasm); EX_ni2_e; NI2tex; TRANS-RXN-141B.cp; nickel (+2) transport in via permease (no H+); nickel transport in/out via permease (no H+); nickel transport via diffusion): Ni2+ [inside] = Ni2+ [outside]
- ModelSEED rxn08992 (nickel (+2) transport in via permease (no H+); EX_ni2_e; NI2tpp; TRANS-RXN-141B.cp; nickel transport in/out via permease (no H+); nickel transport via diffusion): Ni2+ [outside] = Ni2+ [inside]
- ModelSEED rxn10581 (nickel transport in/out via permease (no H+); EX_ni2_e; NIt5; TRANS-RXN-141B.cp; nickel (+2) transport in via permease (no H+); nickel transport via diffusion): Ni2+ [inside] = Ni2+ [outside]
- ModelSEED rxn29057 (TRANS-RXN-141B.cp; EX_ni2_e; nickel (+2) transport in via permease (no H+); nickel transport in/out via permease (no H+); nickel transport via diffusion): Ni2+ [outside] = Ni2+ [inside]
- VMH NI2tex: nickel [extracellular] => nickel [periplasm]
